MIR4454 (Homo sapiens): relations recorded in Comparative Toxicogenomics Database

MIR4454 is affected by Lactic Acid [PMID 30851411]; Licochalcone B [PMID 33647349]; chromium(6+) [PMID 35101437]; hydroquinone [PMID 28733890]; paracetamol [PMID 29067470].